Organism: Escherichia coli K-12 MG1655
Source: RegulonDB 14.5 (part 2 of 2)

Promoters:
- yebVp5; -35 box TGAAAAA; -10 box GGTCGTA; weak evidence; PMID 14529615
- yebWp3; -35 box GAAACCA; -10 box TGGCGAA; weak evidence; PMID 14529615
- yebAp1; -35 box TAAAACA; -10 box AGTCAAT; weak evidence; PMID 14529615
- yebAp5; -35 box TGAAATA; -10 box GAGCAAA; weak evidence; PMID 14529615
- yebAp6; -35 box GGAACGT; -10 box TATCAAA; weak evidence; PMID 14529615
- yecDp4; -35 box CGAACTC; -10 box TGTCGTT; weak evidence; PMID 14529615
- yedJp3; -35 box GGAAAGT; -10 box GGTCGGA; weak evidence; PMID 14529615
- yodBp16; -35 box TGCACTA; -10 box TAACAAA; weak evidence; PMID 14529615
- mtfAp1; -35 box GGAAATT; -10 box TGTCCGT; weak evidence; PMID 14529615
- yeeOp1; -35 box TGAACTA; -10 box AGGCACA; weak evidence; PMID 14529615
- yeeOp6; -35 box CGAACCA; -10 box TAACAGT; weak evidence; PMID 14529615
- yeeAp6; -35 box GGAAATT; -10 box TGTCCGT; weak evidence; PMID 14529615
- yeeFp2; -35 box GGCACAA; -10 box TGACTAA; weak evidence; PMID 14529615
- yeeZp7; -35 box TGAACAG; -10 box TGTCAGT; weak evidence; PMID 14529615
- cldp9; -35 box TAAACTA; -10 box TTTCCGT; weak evidence; PMID 14529615
- wbbKp4; -35 box GGAACAA; -10 box AGTCGTA; weak evidence; PMID 14529615
- wcaMp1; -35 box TGAACAC; -10 box GATCAAT; weak evidence; PMID 14529615
- yegXp1; -35 box CAAACTG; -10 box AGGCAAA; weak evidence; PMID 14529615
- yegXp6; -35 box TGCACTA; -10 box GGGCTGA; weak evidence; PMID 14529615
- thiDp3; -35 box GGAACTG; -10 box TGTCGCT; weak evidence; PMID 14529615
- rcnBp; -35 box TACACTT; -10 box GATCACT; weak evidence; PMID 14529615
- yehEp1; -35 box GGACCTT; -10 box AGTCGAT; weak evidence; PMID 14529615
- yehEp8; -35 box GAAACTC; -10 box GATCATA; weak evidence; PMID 14529615
- mrpp2; -35 box TAAACTA; -10 box ATACAAA; weak evidence; PMID 14529615
- mrpp7; -35 box TAAACTA; -10 box TATCTAT; weak evidence; PMID 14529615
- yohCp3; -35 box GAAAATT; -10 box AATCACA; weak evidence; PMID 14529615
- yohCp4; -35 box CGAACAA; -10 box TGACTTA; weak evidence; PMID 14529615
- yohDp2; -35 box TGAACGT; -10 box ATTCACA; weak evidence; PMID 14529615
- mglCp6; -35 box TGAACCG; -10 box GGGCGAA; weak evidence; PMID 14529615, 31992590
- mglCp9; -35 box TGAAATT; -10 box TGGCGAA; weak evidence; PMID 14529615, 31992590
- yeiIp2; -35 box GAAACCA; -10 box GGGCAGA; weak evidence; PMID 14529615
- psuTp2; -35 box TGAACTG; -10 box AATCCAA; weak evidence; PMID 14529615
- psuGp4; -35 box TGAAAGT; -10 box GATCAAA; weak evidence; PMID 14529615
- yeiWp7; -35 box GAAAAAT; -10 box TGTCAAA; weak evidence; PMID 14529615
- yejGp5; -35 box TGACCAC; -10 box AATCAGA; weak evidence; PMID 14529615
- yejGp8; -35 box TAAAATC; -10 box AGTCACA; weak evidence; PMID 14529615
- yejKp5; -35 box GGAAATT; -10 box AATCAGT; weak evidence; PMID 14529615
- ccmHp1; -35 box TGAACTA; -10 box AGGCAAT; weak evidence; PMID 14529615
- impp3 (first gene lptD, lipopolysaccharide assembly protein LptD); -35 box GCATAT; -10 box ACGGA; strong evidence; PMID 11274153, 14529615, 14981317
- mqop1; -35 box TGACCTG; -10 box GGTCAAT; weak evidence; PMID 14529615
- apbEp1; -35 box CGAACAA; -10 box TTTCATT; weak evidence; PMID 14529615
- rcsCp4; -35 box TGACCAT; -10 box GATCATT; weak evidence; PMID 14529615
- yfaPp4; -35 box TGCACCT; -10 box TATCCCA; weak evidence; PMID 14529615
- yfaLp1; -35 box TGAACAA; -10 box ATTCCAT; weak evidence; PMID 14529615
- yfaLp3; -35 box CGCACTG; -10 box TAACAAA; weak evidence; PMID 14529615
- elaAp4; -35 box CAAACAA; -10 box GGTCGGA; weak evidence; PMID 14529615
- yfbKp7; -35 box TGACCCA; -10 box AATCATA; weak evidence; PMID 14529615
- yfbLp7; -35 box TAAAATA; -10 box TAGCAAA; weak evidence; PMID 14529615
- yfbNp1; -35 box TGAAATA; -10 box TGACATT; weak evidence; PMID 14529615
- yfbOp1; -35 box GAAACTA; -10 box TGTCACT; weak evidence; PMID 14529615
- yfbPp7; -35 box TGCCCCT; -10 box GGTCAGA; weak evidence; PMID 14529615
- yfcIp7; -35 box TGAAATA; -10 box TGGCTAA; weak evidence; PMID 14529615
- yfcIp8; -35 box TAAAAAT; -10 box TGTCCAA; weak evidence; PMID 14529615
- yfcVp8; -35 box TAAACAT; -10 box AATCAAT; weak evidence; PMID 14529615
- yfdGp4; -35 box CGACCTT; -10 box TAGCACA; weak evidence; PMID 14529615
- emrYp1; -35 box GGAACAC; -10 box TATCGAT; weak evidence; PMID 14529615
- oxcp10; -35 box GAAAATA; -10 box TGTCCAA; weak evidence; PMID 14529615
- oxcp11; -35 box GGAACAA; -10 box TATCTGA; weak evidence; PMID 14529615
- ypdIp1; -35 box TGAAATG; -10 box GGTCATT; weak evidence; PMID 14529615
- alaXp2; -35 box GAAACTA; -10 box TGACACA; weak evidence; PMID 14529615
- yfeCp4; -35 box TGAACAA; -10 box ATTCAGT; weak evidence; PMID 14529615
- yfeRp1; -35 box GGCAATA; -10 box TTTCAAA; weak evidence; PMID 14529615
- yfeHp5; -35 box TGCAATA; -10 box TCTCAAA; weak evidence; PMID 14529615
- cysZp1; -35 box TGAAATC; -10 box TTTCGAA; weak evidence; PMID 14529615
- intZp3; -35 box CGAACAA; -10 box AGTCGTT; weak evidence; PMID 14529615
- yffOp1; -35 box TCAACCT; -10 box TGGCAAA; weak evidence; PMID 14529615
- yffQp1; -35 box TGCACAA; -10 box ATTCAAA; weak evidence; PMID 14529615
- yffQp3; -35 box TGAACAT; -10 box AAGCCAA; weak evidence; PMID 14529615
- ypfMp2; -35 box TAAACAT; -10 box TATCTGT; weak evidence; PMID 14529615
- ispGp1; -35 box GAAACCT; -10 box TATCAGA; weak evidence; PMID 14529615
- ispGp4; -35 box TGAACTT; -10 box AAACTGA; weak evidence; PMID 14529615
- ispGp5; -35 box TGAACTT; -10 box GTACAAA; weak evidence; PMID 14529615
- iscAp6; -35 box TGAACTG; -10 box GTTCTAT; weak evidence; PMID 14529615
- iscAp7; -35 box GAAAATT; -10 box TGGCAGA; weak evidence; PMID 14529615
- yfhRp2; -35 box CGAACAT; -10 box GCTCTGA; weak evidence; PMID 14529615
- hcaTp1; -35 box TGCACCA; -10 box AGACTAA; weak evidence; PMID 14529615
- acpSp2; -35 box TGAAAGT; -10 box GGTCTGA; weak evidence; PMID 14529615
- acpSp3; -35 box CGACCTT; -10 box GGTCTGA; weak evidence; PMID 14529615
- lepBp1; -35 box TGAAACA; -10 box TGGCTAA; weak evidence; PMID 14529615
- rplSp1; -35 box TGAACTT; -10 box TGACTGA; weak evidence; PMID 14529615
- yfjIp8; -35 box TAAACTT; -10 box ATTCATA; weak evidence; PMID 14529615
- ypjAp8; -35 box TGAACAC; -10 box TGTCTCT; weak evidence; PMID 14529615
- csiRp3; -35 box CGAAATT; -10 box TATCCGT; weak evidence; PMID 14529615
- alaEp1; -35 box TAAAAAT; -10 box AGTCATA; weak evidence; PMID 14529615
- ygbNp2; -35 box TGAACCG; -10 box TATCCGT; weak evidence; PMID 14529615
- iapp6; -35 box TGAAATT; -10 box TTTCATA; weak evidence; PMID 14529615
- ygcNp3; -35 box GAAACCT; -10 box TATCTAT; weak evidence; PMID 14529615
- ygcUp5; -35 box GAAACCA; -10 box GATCATA; weak evidence; PMID 14529615
- ygcWp11; -35 box TAAAATT; -10 box TATCACA; weak evidence; PMID 14529615
- ygcWp12; -35 box TGAAATA; -10 box AAGCAGA; weak evidence; PMID 14529615
- ygcGp7; -35 box GAAAATA; -10 box TGTCAAA; weak evidence; PMID 14529615
- mazGp4; -35 box GGAACGT; -10 box TAGCTGA; weak evidence; PMID 14529615
- gudDp1; -35 box GGAACTG; -10 box AGGCACA; weak evidence; PMID 14529615
- thyAp2; -35 box TAAACCA; -10 box TGTCTCA; weak evidence; PMID 14529615
- mutHp5; -35 box GCAACCT; -10 box AATCAGA; weak evidence; PMID 14529615
- ygeAp5; -35 box GAAACCA; -10 box TATCGAA; weak evidence; PMID 14529615
- yqeFp1; -35 box TAAACAA; -10 box TAACAAT; weak evidence; PMID 14529615
- yqeFp8; -35 box CAAACCT; -10 box TGTCTCT; weak evidence; PMID 14529615
- yqeFp11; -35 box TGAACGT; -10 box AAACAAA; weak evidence; PMID 14529615
- yqeGp1; -35 box GGAAATA; -10 box AGACATA; weak evidence; PMID 14529615
- yqeIp1; -35 box CGAAATA; -10 box TGGCATA; weak evidence; PMID 14529615
- yqeKp12; -35 box GGAACTA; -10 box AGGCTAT; weak evidence; PMID 14529615
- ygeRp1; -35 box GGAAATA; -10 box GTTCGAT; weak evidence; PMID 14529615
- ygeWp1; -35 box TGAAAAC; -10 box AGTCACA; weak evidence; PMID 14529615
- hyuAp1; -35 box TGCACCT; -10 box AATCTCA; weak evidence; PMID 14529615
- hyuAp6; -35 box GGACCTT; -10 box TATCTAT; weak evidence; PMID 14529615
- ygfSp5; -35 box TAAACTC; -10 box ATTCAAA; weak evidence; PMID 14529615
- ygfUp6; -35 box TGAAATA; -10 box TTACAGA; weak evidence; PMID 14529615
- yqfAp10; -35 box TGACCCT; -10 box AGTCATT; weak evidence; PMID 14529615
- yggCp1; -35 box TGAAGTT; -10 box GGTCAGA; weak evidence; PMID 14529615
- yqgBp1; -35 box TGAACCG; -10 box TGTCTCA; weak evidence; PMID 14529615
- yggIp6; -35 box TGAACGT; -10 box TGACATT; weak evidence; PMID 14529615
- rsmEp1; -35 box TGAACGC; -10 box AATCATA; weak evidence; PMID 14529615
- yqgAp1; -35 box GGCACCA; -10 box AATCAAA; weak evidence; PMID 14529615
- yqgAp4; -35 box CAAACAA; -10 box GGTCATA; weak evidence; PMID 14529615
- yghDp3; -35 box CGAAATG; -10 box GATCAAA; weak evidence; PMID 14529615
- pppAp3; -35 box TGAAATA; -10 box TAACACA; weak evidence; PMID 14529615
- yghQp1; -35 box TGACCAT; -10 box GGACAAA; weak evidence; PMID 14529615
- yghTp14; -35 box TGAACCA; -10 box TGGCAAT; weak evidence; PMID 14529615
- gprp1; -35 box TGCACTC; -10 box AAGCAAA; weak evidence; PMID 14529615
- yqhCp1; -35 box TAAACCA; -10 box AAACAGA; weak evidence; PMID 14529615
- ygiQp1; -35 box CGCACTT; -10 box AGTCAGA; weak evidence; PMID 14529615
- ftsPp1; -35 box CGAAATG; -10 box AGTCAGT; weak evidence; PMID 14529615
- mdaBp1; -35 box GAAAATA; -10 box AGTCAGA; weak evidence; PMID 14529615
- ygiDp2; -35 box TAAACGT; -10 box GGTCAGA; weak evidence; PMID 14529615
- ygiDp3; -35 box CGAACAA; -10 box TATCAAA; weak evidence; PMID 14529615
- yqiCp1; -35 box CGCACTA; -10 box TATCAGT; weak evidence; PMID 14529615
- glnEp1; -35 box CGAAATT; -10 box AGGCAAA; weak evidence; PMID 14529615
- glnEp7; -35 box TGAACAT; -10 box AAACAAT; weak evidence; PMID 14529615
- plsYp5; -35 box CGAACAC; -10 box GGTCTGT; weak evidence; PMID 14529615
- ygjIp1; -35 box TGCAATA; -10 box TCTCAAA; weak evidence; PMID 14529615
- ygjIp2; -35 box GAAACCG; -10 box GGGCAAA; weak evidence; PMID 14529615
- higAp8; -35 box GGAACAC; -10 box TTTCAAA; weak evidence; PMID 14529615
- rlmGp4; -35 box CGCACCC; -10 box TGTCGAA; weak evidence; PMID 14529615
- ygjQp4; -35 box CGCACCT; -10 box TAACAAA; weak evidence; PMID 14529615
- yhaHp7; -35 box TGAACGA; -10 box TTTCATT; weak evidence; PMID 14529615
- yhaIp9; -35 box TAAAACA; -10 box TGTCTGA; weak evidence; PMID 14529615
- yhaIp12; -35 box TAACCAT; -10 box TATCAAA; weak evidence; PMID 14529615
- yhaKp4; -35 box TGAACAT; -10 box TAACAAT; weak evidence; PMID 14529615
- yhaKp5; -35 box TGAACAT; -10 box TGGCTAA; weak evidence; PMID 14529615
- tdcRp8; -35 box TAAAAAT; -10 box TGTCAAA; weak evidence; PMID 14529615
- yraHp4; -35 box TGAAATA; -10 box AATCTTT; weak evidence; PMID 14529615
- yraRp1; -35 box GGAACTC; -10 box ATTCTGA; weak evidence; PMID 14529615
- yhbUp1; -35 box TCAACAA; -10 box TATCAGA; weak evidence; PMID 14529615
- yhbUp7; -35 box TGCACAA; -10 box TATCCAA; weak evidence; PMID 14529615
- deaDp1; -35 box CACACTT; -10 box GATCAAT; weak evidence; PMID 14529615
- ftsHp1; -35 box GGAAATT; -10 box GGTCAAA; weak evidence; PMID 14529615
- yhcAp1; -35 box TGCCCTA; -10 box AATCAAT; weak evidence; PMID 14529615
- yhcFp1; -35 box GAACCCT; -10 box TGACAAA; weak evidence; PMID 14529615
- yhcMp1; -35 box TGAACAT; -10 box TTTCCGT; weak evidence; PMID 14529615
- yhcOp1; -35 box TCAACAT; -10 box AGTCAAA; weak evidence; PMID 14529615
- aaeBp3; -35 box GGCACCA; -10 box GGTCACT; weak evidence; PMID 14529615
- aaeBp8; -35 box GGCACCA; -10 box TGGCAAA; weak evidence; PMID 14529615
- yhdHp1; -35 box GAAACTT; -10 box AGTCACA; weak evidence; PMID 14529615
- yhdUp1; -35 box TGAAAAA; -10 box TGTCAAA; weak evidence; PMID 14529615
- envRp11; -35 box TAACCTT; -10 box TGTCGAA; weak evidence; PMID 14529615
- envRp13; -35 box TGAAATA; -10 box TATCTTA; weak evidence; PMID 14529615
- yhfYp1; -35 box GGAACGT; -10 box TGACCAT; weak evidence; PMID 14529615
- yhfYp3; -35 box GGAACGT; -10 box GAACTGA; weak evidence; PMID 14529615
- nudEp1; -35 box TGCAATT; -10 box TGTCCGA; weak evidence; PMID 14529615
- yrfFp6; -35 box GTAACTT; -10 box AATCAAA; weak evidence; PMID 14529615
- yhgFp2; -35 box TGAAATT; -10 box TCTCTAT; weak evidence; PMID 14529615
- rtcAp1; -35 box GGCACAA; -10 box TATCTAT; weak evidence; PMID 14529615
- rtcAp2; -35 box CGAAAAA; -10 box GATCAAA; weak evidence; PMID 14529615
- glgXp3; -35 box TGCACTA; -10 box AGGCAAT; weak evidence; PMID 14529615
- yrhBp9; -35 box TGAACGC; -10 box TATCACA; weak evidence; PMID 14529615
- ugpQp1; -35 box GGAACAT; -10 box AGGCAGA; weak evidence; PMID 14529615
- panZp1; -35 box GGCACAA; -10 box TATCATT; weak evidence; PMID 14529615
- ftsXp3; -35 box TGAACAA; -10 box GGACGAA; weak evidence; PMID 14529615
- ftsXp4; -35 box TGAACAA; -10 box TGGCGGA; weak evidence; PMID 14529615
- rsmDp1; -35 box TGAAATA; -10 box ATTCACA; weak evidence; PMID 14529615
- dcrBp1; -35 box TGAACAC; -10 box GGTCGAT; weak evidence; PMID 14529615
- dcrBp2; -35 box GGAAATC; -10 box TTTCAAA; weak evidence; PMID 14529615
- rhsBp3; -35 box CACACCT; -10 box TATCCGA; weak evidence; PMID 14529615
- rhsBp9; -35 box TGAACGA; -10 box TAGCACA; weak evidence; PMID 14529615
- rhsBp12; -35 box CGAACCT; -10 box GTTCTAA; weak evidence; PMID 14529615
- yhiMp11; -35 box TGAAATT; -10 box TTTCAAT; weak evidence; PMID 14529615
- yhjRp5; -35 box TAAAACT; -10 box AATCAAT; weak evidence; PMID 14529615
- yhjRp10; -35 box TTAACTT; -10 box AGTCAAA; weak evidence; PMID 14529615
- yhjRp12; -35 box CGAAATG; -10 box TGTCTCA; weak evidence; PMID 14529615
- yhjRp13; -35 box TAAACCT; -10 box TATCAGA; weak evidence; PMID 14529615
- yhjXp6; -35 box TGAACTA; -10 box GTTCTGA; weak evidence; PMID 14529615
- bisCp4; -35 box GGAAATT; -10 box GCTCAAT; weak evidence; PMID 14529615
- hokAp6; -35 box TAAACCT; -10 box TTTCATA; weak evidence; PMID 14529615
- insJp4; -35 box GAAACAA; -10 box AATCTAT; weak evidence; PMID 14529615
- ysaBp1; -35 box TAAACAC; -10 box TATCAAT; weak evidence; PMID 14529615
- yiaBp1; -35 box TGAAAAT; -10 box TTTCAGT; weak evidence; PMID 14529615
- yibGp6; -35 box CGAACCT; -10 box GATCTAA; weak evidence; PMID 14529615
- gpsAp8; -35 box TGAACTA; -10 box TGGCGAA; weak evidence; PMID 14529615
- yibBp6; -35 box CAAACTA; -10 box AGTCCTT; weak evidence; PMID 14529615
- waaUp9; -35 box TAAACTT; -10 box AATCAAA; weak evidence; PMID 14529615
- xanPp5; -35 box TGAACAA; -10 box AAGCAGA; weak evidence; PMID 14529615
- setCp14; -35 box TCAACTT; -10 box TATCAAA; weak evidence; PMID 14529615
- yicNp4; -35 box TGAAAGT; -10 box GATCTGA; weak evidence; PMID 14529615
- yicOp1; -35 box TGAAATT; -10 box ATTCATA; weak evidence; PMID 14529615
- yicOp5; -35 box GAAACGT; -10 box TATCCAT; weak evidence; PMID 14529615
- yicOp11; -35 box TGAACCG; -10 box TTACAAA; weak evidence; PMID 14529615
- yieHp4; -35 box CGAACAA; -10 box TATCGTA; weak evidence; PMID 14529615
- yieKp2; -35 box TTAACTT; -10 box GGTCTGA; weak evidence; PMID 14529615
- recQp1; -35 box TGAAAAT; -10 box AGGCAAT; weak evidence; PMID 14529615
- yihFp1; -35 box GGACATT; -10 box ATTCAAA; weak evidence; PMID 14529615
- yihFp4; -35 box TGAAATA; -10 box ATTCAAT; weak evidence; PMID 14529615
- yihLp2; -35 box CGAAAGA; -10 box AGTCATA; weak evidence; PMID 14529615
- yihNp5; -35 box TGAACCA; -10 box ACTCATA; weak evidence; PMID 14529615
- yihQp1; -35 box GAAAATA; -10 box AGTCAAA; weak evidence; PMID 14529615
- cpxAp1; -35 box TGAACAT; -10 box GGGCAAA; weak evidence; PMID 14529615
- yijEp5; -35 box TGAACGT; -10 box GGGCGAA; weak evidence; PMID 14529615
- arpAp1; -35 box TAAACAT; -10 box TAACAAA; weak evidence; PMID 14529615
- rluFp1; -35 box GGAAATA; -10 box TGACTAT; weak evidence; PMID 14529615
- xylEp1; -35 box CCAACAT; -10 box GATCAGA; weak evidence; PMID 14529615
- xylEp8; -35 box TGCACTG; -10 box GGTCTAA; weak evidence; PMID 14529615
- yjcEp7; -35 box TGACCTT; -10 box TATCTAA; weak evidence; PMID 14529615
- yjcEp8; -35 box TGACCTT; -10 box GGGCTAT; weak evidence; PMID 14529615
- gltPp1; -35 box GCAACAT; -10 box GATCATA; weak evidence; PMID 14529615
- gltPp8; -35 box TAAACAA; -10 box TAACAAA; weak evidence; PMID 14529615
- mdtPp6; -35 box CGCACTA; -10 box GGTCAGT; weak evidence; PMID 14529615
- frdDp1; -35 box TGAACTG; -10 box TATCATT; weak evidence; PMID 14529615
- frdDp2; -35 box CGAAAAA; -10 box TATCAAA; weak evidence; PMID 14529615
- yjfPp5; -35 box GAAACTT; -10 box TGTCATA; weak evidence; PMID 14529615
- ulaRp5; -35 box TGAACCG; -10 box AGTCATT; weak evidence; PMID 14529615
- ytfHp6; -35 box TAAACTT; -10 box GTACAAA; weak evidence; PMID 14529615
- tamAp1; -35 box TGCACAC; -10 box GGTCTAA; weak evidence; PMID 14529615
- ytfQp6; -35 box GGAAAAT; -10 box TTTCATA; weak evidence; PMID 14529615
- yjgZp1; -35 box TGGACTT; -10 box GATCAAT; weak evidence; PMID 14529615
- yjhBp7; -35 box TGACCCA; -10 box TATCAGT; weak evidence; PMID 14529615
- yjhGp4; -35 box GAAACAC; -10 box GATCAAA; weak evidence; PMID 14529615
- nanSp1; -35 box TGAAACT; -10 box TGACGGA; weak evidence; PMID 14529615
- yjiJp4; -35 box TTAACTT; -10 box TGACAAA; weak evidence; PMID 14529615
- yjiKp7; -35 box GGAAATA; -10 box TGACTGA; weak evidence; PMID 14529615
- yjiKp9; -35 box GGAAATA; -10 box GGGCTGA; weak evidence; PMID 14529615
- hsdSp1; -35 box TGAACTG; -10 box AGGCCGA; weak evidence; PMID 14529615
- yjiAp7; -35 box TGAACTA; -10 box AGGCAAA; weak evidence; PMID 14529615
- yjiYp3; -35 box GCAACAT; -10 box GGTCAAT; weak evidence; PMID 14529615
- yjjLp6; -35 box GGAAATT; -10 box GCTCACA; weak evidence; PMID 14529615
- yjjLp7; -35 box GGAAATT; -10 box AATCAGT; weak evidence; PMID 14529615
- yjjLp8; -35 box CAAACTA; -10 box TATCAAA; weak evidence; PMID 14529615
- lgoRp4 (first gene lgoR, putative DNA-binding transcriptional regulator LgoR); -35 box TCCACTT; -10 box TATCAAT; weak evidence; PMID 14529615
- yjjAp1; -35 box TGACCAA; -10 box TGACCAA; weak evidence; PMID 14529615
- yjtDp8; -35 box GGAAATA; -10 box AAGCTAA; weak evidence; PMID 14529615
- micLp1 (first gene micL, small regulatory RNA MicL); -35 box GAACTT; -10 box TCCAA; strong evidence; PMID 24722986
- opgGp (first gene opgG, osmoregulated periplasmic glucans biosynthesis protein G); -35 box GAACGA; -10 box TCGGA; strong evidence; PMID 11274153, 14529615, 16336047, 16892065
- cyaRp2 (first gene cyaR, small regulatory RNA CyaR); -35 box ATACAG; -10 box TATCA; confirmed evidence; PMID 14529615, 18619465, 18978044, 21398637
- yfjPp5; -35 box TGAAAAA; -10 box TATCATT; weak evidence; PMID 14529615
- sixAp2 (first gene sixA, phosphohistidine phosphatase SixA); -35 box CAACTG; -10 box TCAAA; strong evidence; PMID 12900013, 14529615, 16336047, 16892065
- yraHp6; -35 box TTGATA; -10 box TATCAA; weak evidence; PMID 14529615
- eptBp2 (first gene eptB, phosphoethanolamine transferase EptB); -10 box TGGTCTACT; strong evidence; PMID 19889087, 23659637, 31992590
- rpoEp (first gene rpoE, RNA polymerase sigma factor RpoE); -35 box GAACTT; -10 box TCTAA; strong evidence; PMID 14529615, 16159766, 27629414, 7889934, 7889935, 9159522, 31992590, 17416652
- asflhDp (first gene asflhD, small antisense RNA AsflhD); -35 box TAGTAA; -10 box TGTCATAAA; weak evidence; PMID 36000733
- stfZp3 (first gene stfZ, small antisense RNA StfZ); -35 box CCAACT; -10 box CCCAGT; weak evidence; PMID 36338044
- fusAp (first gene fusA, elongation factor G); -35 box GAACTT; -10 box ACAAA; strong evidence; PMID 12900013, 14529615, 16336047
- insKp (first gene insK, IS150 conserved protein InsB); -35 box CAAAAG; -10 box GTTGA; weak evidence; PMID 14529615, 18158297
- bamAp2 (first gene bamA, outer membrane protein assembly factor BamA); -35 box GAACTA; -10 box TCGAA; strong evidence; PMID 14529615, 16336047, 31992590
- ybfHp (first gene ybfG, PF10964 domain-containing protein YbfG); -35 box GGAACTT; -10 box TCCAT; strong evidence; PMID 16336047, 31992590
- lptAp1 (first gene lptA, lipopolysaccharide transport system protein LptA); -35 box GAACAA; -10 box TCTGA; strong evidence; PMID 14529615, 16765569, 17056748, 21402154, 38770591
- micAp (first gene micA, small regulatory RNA MicA); -35 box GAACTC; -10 box TCTGA; strong evidence; PMID 11448770, 14529615, 17007876, 31992590
- rybBp (first gene rybB, small regulatory RNA RybB); -35 box GAACTT; -10 box TCTTA; strong evidence; PMID 14529615, 14602901, 17007876, 17416652, 31992590
- hcpp2 (first gene hcp, protein S-nitrosylase); -35 box GCCCGT; -10 box GTTGA; strong evidence; PMID 14529615, 16336047
- wzap2 (first gene wza, outer membrane polysaccharide export protein Wza); strong evidence; PMID 16336047
- yiaKp2 (first gene yiaK, 2,3-diketo-L-gulonate reductase); -35 box GAAATT; -10 box TCAAA; strong evidence; PMID 14529615, 16336047
- clpXp (first gene clpX, ATP-dependent Clp protease ATP-binding subunit ClpX); -35 box GAACTT; -10 box GGTCA; strong evidence; PMID 14529615, 16336047, 31992590
- rpoDp4 (first gene rpoD, RNA polymerase sigma factor RpoD); -35 box AAACTG; -10 box GCAGA; strong evidence; PMID 11274153, 14529615
- degPp (first gene degP, periplasmic serine endoprotease DegP); -35 box GAACTT; -10 box TCTGA; strong evidence; PMID 11274153, 11311395, 14529615, 16159766, 16336047, 16861804, 3057437, 7751307, 7889935, 31992590
- fkpAp1 (first gene fkpA, peptidyl-prolyl cis-trans isomerase/OMP chaperone FkpA); -35 box AAACTA; -10 box TCTGA; strong evidence; PMID 11274153, 14529615, 16159766, 16336047, 9159399, 31992590
- rpoHp3 (first gene rpoH, RNA polymerase sigma factor RpoH); -35 box GAACTT; -10 box TCTGA; strong evidence; PMID 14529615, 16159766, 16336047, 17185540, 2139650, 3315851, 3323832, 9767576, 31992590
- rseAp3 (first gene rseA, anti-sigma-E factor RseA); -35 box GAACCC; -10 box TCAGA; strong evidence; PMID 14529615, 16336047, 9159522, 31992590
- surAp; weak evidence; PMID 11844765, 2165476, 2670894

Genes transcribed (133):
ahpF, apaG, apaH, asflhD, bacA, bamA, bamB, bamC, bamD, bamE, bepA, bhsA, bipP, cca, clpX, cyaR, degP, der, dnaE, dolP, dsbC, eptB, essD, fabZ, fadM
fkpA, ftnB, fusA, greA, gspA, gspB, hcp, hcr, hokE, hpf, ibaG, insK, lgoR, lhr, lon, lptA, lptB, lptD, lpxA, lpxB, lpxD, lpxP, lyxK, malQ, matA
micA, micL, mscM, mzrA, narV, narW, npr, opgG, opgH, pdxA, phoQ, plsB, prfB, psd, ptsN, rapZ, rclA, rclB, rclC, recJ, recR, rfaD, rflP, rnhB, rnlB
rpoD, rpoE, rpoH, rpoN, rrrD, rseA, rseB, rseC, rseP, rsmA, rutR, rybB, rzpD, sbmA, sgbE, sgbH, sgbU, sixA, skp, stfZ, surA, tufA, uspD, waaC, waaF
waaL, wza, wzb, wzc, yaiW, ybaB, ybfG, ydhI, ydhJ, ydhK, yeaY, yfeK, yfeS, yfeX, yfeY, yfgD, yggN, yghF, ygiM, yiaK, yiaL, yiaM, yiaN, yiaO, yicI
yicJ, yidQ, yieE, yieF, yiiS, yoaC, yqjA, ytfJ

Sigmulon: sigma24 sigmulon
